Neuraminidase (gene NA, UniProt P03475, HMDBP14408)

Organism: Influenza A virus (A/Memphis/102/1972(H3N2))
EC: 3.2.1.18
Specific function: Catalyzes the removal of terminal sialic acid residues from viral and cellular glycoconjugates. Cleaves off the terminal sialic acids on the glycosylated HA during virus budding to facilitate virus release. Additionally helps virus spread through the circulation by further removing sialic acids from the cell surface. These cleavages prevent self-aggregation and ensure the efficient spread of the progeny virus from cell to cell. Otherwise, infection would be limited to one round of replication. Described as a receptor-destroying enzyme because it cleaves a terminal sialic acid from the cellular receptors. May facilitate viral invasion of the upper airways by cleaving the sialic acid moieties on the mucin of the airway epithelial cells. Likely to plays a role in the budding process through its association with lipid rafts during intracellular transport. May additionally display a raft-association independent effect on budding. Plays a role in the determination of host range restriction on replication and virulence. Sialidase activity in late endosome/lysosome traffic seems to enhance virus replication.
Domains: Neur (PF00064)

Gene Ontology
Biological process: carbohydrate metabolic process; viral budding from plasma membrane
Cellular component: integral to membrane; host cell plasma membrane; virion membrane
Molecular function: metal ion binding; exo-alpha-(2->3)-sialidase activity; exo-alpha-(2->6)-sialidase activity; exo-alpha-(2->8)-sialidase activity

References
PMID 16192481, PMID 15567494, PMID 15744059, PMID 14741372, PMID 6896994